lectin induced complement pathway

Organism: Homo sapiens
Source: BioCarta (as imported by the Pathway Interaction Database) lectinpathway

Outcomes:
- cytolysis: activators (+): C5b/C6/C7/C8a/C8b/C8g/C9/C9/C9

Steps (the source gives no order; links and order are inferred where one step's product is used by another):

Reaction 1: Complex assembly
Reaction: MASP-2 (MASP2) + MBL (MBL2) + MASP-1 (MASP1) => MBL/MASP-1/MASP-2
Location: extracellular region
Catalysed by: calcium
Where:
  MBL/MASP-1/MASP-2 = complex of MBL (MBL2), MASP-2 (MASP2), MASP-1 (MASP1)
Next: step 2

Reaction 2
Reaction: carbohydrate + MBL/MASP-1/MASP-2 => MBL/MASP-1/MASP-2/carbohydrate
Location: extracellular region
Where:
  MBL/MASP-1/MASP-2/carbohydrate = complex of carbohydrate, MBL (MBL2), MASP-2 (MASP2), MASP-1 (MASP1)
Next: step 3

Reaction 3: Complex assembly
Reaction: C4 [extracellular region] => C4a [extracellular region] + C4b
Catalysed by: MBL/MASP-1/MASP-2/carbohydrate [extracellular region]
Where:
  C4 = complex of C4b, C4a
Next: step 7, step 4

Reaction 4
Reaction: c423 (C2) [extracellular region] => C2a + C2b [extracellular region]
Catalysed by: C4a [extracellular region] | Mg ++ [extracellular region]
Next: step 5, step 7

Reaction 5
Reaction: C3 [extracellular region] => C3b + C3a [extracellular region]
Catalysed by: C2b [extracellular region]
Next: step 6, step 8

Reaction 6
Reaction: C5 => C5a [extracellular region] + C5b
Catalysed by: C3a [extracellular region]
Next: step 9

Reaction 7: Complex assembly
Reaction: C2a + C4b => C4b/C2a
Where:
  C4b/C2a = complex of C4b, C2a
Next: step 8

Reaction 8: Complex assembly
Reaction: C3b + C4b/C2a => C4b/C2a/C3b
Where:
  C4b/C2a/C3b = complex of C4b, C3b, C2a
Next: step 9

Reaction 9: Complex assembly
Reaction: C4b/C2a/C3b + C5b => C4b/C2a/C3b/C5b
Where:
  C4b/C2a/C3b/C5b = complex of C4b, C3b, C5b, C2a
Next: step 10

Reaction 10: Complex assembly
Reaction: C6 [extracellular region] + C4b/C2a/C3b/C5b => C4b/C2a/C3b/C5b/C6
Where:
  C4b/C2a/C3b/C5b/C6 = complex of C4b, C6, C3b, C5b, C2a
Next: step 11

Reaction 11: Complex assembly
Reaction: C7 [extracellular region] + C4b/C2a/C3b/C5b/C6 => C5b/C6/C7 + C4b/C2a/C3b [extracellular region]
Where:
  C5b/C6/C7 = complex of C6, C5b, C7
Next: step 12

Reaction 12: Complex assembly
Reaction: C8 [extracellular region] + C5b/C6/C7 => C5b/C6/C7/C8
Where:
  C8 = complex of C8b, C8a, C8g
  C5b/C6/C7/C8 = complex of C8b, C6, C8a, C8g, C5b, C7
Next: step 13

Reaction 13: Complex assembly
Reaction: 3 C9 [extracellular region] + C5b/C6/C7/C8 => C5b/C6/C7/C8a/C8b/C8g/C9/C9/C9
Where:
  C5b/C6/C7/C8a/C8b/C8g/C9/C9/C9 = complex of C8b, 3 C9, C8a, C6, C5b, C8g, C7
Next: cytolysis

Genes (12): C2, C3, C5, C6, C7, C8A, C8B, C8G, C9, MASP1, MASP2, MBL2